Summary of carbohydrate and amino acids connection nodes and number of active flux reaction within amino acid pathways
Proteomics-based metabolic modeling and characterization of the cellulolytic bacterium Thermobifida fusca. Niti Vanee, et al. BMC Syst Biol. 2014;8:86-86. PMC4236713, F6

Summary of carbohydrate and amino acids connection nodes and number of active flux reaction within amino acid pathways. Standard three-letter amino acids code is used to denote the pathway names. The carbohydrate nodes of the central metabolism are highlighted as red and the branching out amino acid pathways are boxed in blue. The purple boxes denote the fatty acids connections from Acetyl Co A and Acetoacetyl Co A. The numbers of reactions for each pathway are represented in the parenthesis.
